BAX (Homo sapiens): relations recorded in Comparative Toxicogenomics Database (part 1 of 2)
Gene-to-gene relations here were derived automatically, often by joining two papers through a shared chemical. They need not mean that one gene acts on the other.

BAX changes the state of BID [PMID 11723234]; CASP3 [PMID 11723234, 12203115, 21983885, 22278385, 36460225]; CASP7 [PMID 21983885]; CASP8 [PMID 12203115]; CASP9 [PMID 12203115, 25531448]; CYCS [PMID 9873064, 10809769, 12376548, 12660240, 12941691, 16200196]; LMNA [PMID 16518869]; PARP1 [PMID 18455702]; PTK2 [PMID 10534122, 11723234, 31885769].
BAX has its expression controlled by ADIPOQ [PMID 16814256]; ADM2 [PMID 34434487]; ADRB2 [PMID 30986742]; AGRN [PMID 36620879]; AGT; AKT1 [PMID 20386985]; ALDH2 [PMID 19429258, 25263579]; ANGPT2 [PMID 31838054]; APP; AR [PMID 27132804]; ASRGL1 [PMID 33347704]; ATF3 [PMID 35061333]; ATF6 [PMID 37148176]; BBC3 [PMID 26524635, 35022897]; BCL2 [PMID 20856197, 21420390, 30576621]; BCL9 [PMID 31112718]; BNIP3L [PMID 24755393]; BTRC [PMID 28867437]; CALM2 [PMID 36460225]; CAT [PMID 29803612]; CDKN1A [PMID 28757460, 32562082]; CDKN2A [PMID 33932074]; CITED2 [PMID 21660965]; CSF3 [PMID 16160616]; CTNNB1 [PMID 34434487].
BAX has its expression controlled by DLL4 [PMID 27334972]; DNAJC3 [PMID 31966674]; DNM1L [PMID 37084995]; ELK1 [PMID 21642427]; EPO [PMID 18711747]; EPOR [PMID 18711747]; ERN1 [PMID 22543052]; ESR1 [PMID 34724321]; FASLG [PMID 31445927]; FBXO22 [PMID 34182063]; G3BP1 [PMID 32406909]; GAPDH [PMID 29886133]; GBA1; GH1 [PMID 23851143]; GJA1 [PMID 34785303]; GSK3B [PMID 20540935]; HDAC9 [PMID 36322813]; HGF [PMID 31313457]; HIF1A [PMID 20206160, 25108166, 29341321]; HIPK1 [PMID 36052886]; HK2 [PMID 32619556]; HSPA1A [PMID 20540935]; ID1 [PMID 31079498]; IFNA1 [PMID 17045692, 17959036]; IFNA13 [PMID 17045692, 17959036].
BAX has its expression controlled by IFNG [PMID 17960384]; IGF1 [PMID 31226463]; IL1B; IL6 [PMID 18638462, 29341321]; ING4 [PMID 21052098]; INS [PMID 26364587, 28628672]; KDM7A-DT [PMID 34773593]; KISS1 [PMID 32043704]; KPNA4 [PMID 36515797]; LY96 [PMID 28063877, 29111459]; MAOA [PMID 35202708]; MAPK8 [PMID 15936998, 24680927, 28185768]; MARVELD1 [PMID 31205918]; MCU [PMID 34717963]; MEG3 [PMID 32057180]; MFGE8; MIR134 [PMID 34773593]; MIR155 [PMID 26844784]; MIR182 [PMID 34560092]; MIR184 [PMID 35690295]; MIR205 [PMID 29464002]; MIR335 [PMID 36052886]; MIR337 [PMID 34697729]; MIR342 [PMID 29464002]; MIR590 [PMID 33677747].
BAX has its expression controlled by MIR630 [PMID 20145152]; MIR671 [PMID 36515797]; MMP9 [PMID 24956101]; MT1A [PMID 16291239]; MT2A [PMID 23664956, 28507149]; MTA1 [PMID 19810103]; MYC [PMID 11103792, 15034932]; NDFIP1 [PMID 26300475]; NDRG2 [PMID 23451161]; NEAT1 [PMID 29575151, 34687491]; NFE2L2 [PMID 25896339, 26498409, 33261869, 36058301]; NOG [PMID 27188386]; NORAD [PMID 37406984]; NR4A1 [PMID 15016657]; NTF3 [PMID 31676349]; OSGIN1 [PMID 28807874]; PARP1 [PMID 33771647]; PDGFB [PMID 21483469]; PHLPP1 [PMID 34182063]; PIK3R3 [PMID 34773593]; PLK1 [PMID 20655883]; PRDX2 [PMID 20347000]; PRKAR2B [PMID 35524977]; PSEN1; PSMB9 [PMID 35506645].
BAX has its expression controlled by PVT1 [PMID 35213076]; RASAL2 [PMID 34826200]; REG3A [PMID 37209277]; SERPINB5 [PMID 16007219]; SIRT1 [PMID 34333021]; SKP2 [PMID 34697729]; SLC31A1; SLC39A6 [PMID 19887557]; SLC39A8 [PMID 30342059]; SNCA [PMID 19646423, 31059759]; SOD2 [PMID 25330300, 31175926]; SOS1-IT1 [PMID 35279586]; SREBF2 [PMID 33677747]; SRSF1 [PMID 25195822]; STAT3 [PMID 33798506]; STUB1 [PMID 33472166]; TDRG1; TGFB1 [PMID 22915474, 35142421]; TLR4 [PMID 34687491]; TNF; TNFRSF10B [PMID 30817944]; TNFSF10 [PMID 16489027, 17767197, 18226269, 19497411, 19509267, 30817944]; TP53 [PMID 7834749, 9041188, 10200513, 10518217, 10837373, 11080152 and 24 more]; TP63 [PMID 7834749, 11684014, 11932750, 14729977, 18223689, 19783996 and 3 more]; TP73 [PMID 7834749, 11684014, 14729977, 18034190, 18223689, 20100536 and 3 more].
BAX has its expression controlled by TRAP1 [PMID 33465424]; TRPV6 [PMID 17292493]; TXN [PMID 32203791, 36812960]; TXNIP [PMID 34318539]; UBE2I [PMID 33677747]; UCA1 [PMID 36515797]; VEGFA; WNT1 [PMID 30171970]; ZNF644 [PMID 36052886].
BAX has its state changed by ABCB1 [PMID 15112361, 15131059, 15861398, 18455702, 21165570]; ABCC1 [PMID 12018890, 15131059, 15735709, 16020671, 17374990, 18412143 and 1 more]; ABCC10 [PMID 11726273, 19841739]; ABCG2 [PMID 15131059, 19232821]; ACE [PMID 14738173]; ADRB2 [PMID 17369603]; AKR1B1 [PMID 15131059, 37257577]; AKT1 [PMID 15642728, 16679323, 17525161, 17911107, 20664932, 34587475 and 2 more]; ALDH1A1 [PMID 16242776, 27793605]; ALDH1A2 [PMID 10862743, 12547725, 16166285, 16242776, 16368932, 16818722 and 4 more]; ALDH1A3 [PMID 16207763, 16242776, 16836633, 17473173, 17526768, 18831967 and 1 more]; ANXA1 [PMID 21777521]; AQP7 [PMID 11972053, 32406909]; AQP9 [PMID 11972053, 15131059, 15336539, 15735709, 16020671, 16968895 and 7 more]; AS3MT [PMID 28537708, 32406909]; BCL2 [PMID 20664932]; BCL2L1 [PMID 19366808, 21458670]; CAPN1 [PMID 35525317]; CAPN2 [PMID 35525317]; CAPNS1 [PMID 16169029]; CASP2 [PMID 16617056]; CAT [PMID 10899936]; CD36 [PMID 34006824, 35380827]; CSF3 [PMID 15131059, 15735709, 16020671, 17374990, 18412143, 22940758]; CTSD [PMID 17116725].
BAX has its state changed by CTSL [PMID 23968587, 32406909]; CYP26A1 [PMID 16242776, 18059332]; CYP26B1 [PMID 16242776, 29379198]; CYP2A6 [PMID 11376561, 18212800, 19097688]; DUSP1 [PMID 21911040]; EGF [PMID 1313189, 7523573, 10200443, 10395296, 10438487, 11031259 and 8 more]; FGF20 [PMID 12360478]; GSTM2 [PMID 10905636]; GSTM3 [PMID 10905636]; GSTO1 [PMID 16930657, 32406909]; HCAR2 [PMID 16242776, 16386710]; HCAR3 [PMID 16242776, 16386710]; HIF1A [PMID 20042640]; HMOX1 [PMID 16242776, 19428335, 21660147, 22155307]; HPGD [PMID 19584167]; IFNA1 [PMID 16568373, 19097688]; IFNA13 [PMID 16568373, 19097688]; IFNG [PMID 16568373, 19097688]; IL10 [PMID 7582491, 12548226]; IL1A [PMID 8218930, 15167967, 21513769]; IL1B [PMID 1515551, 7582491, 9266823, 11229466, 11854442, 12512699 and 24 more]; IL4 [PMID 10620629]; LSS [PMID 18247327, 21106941]; MCL1 [PMID 17909059]; MIR630 [PMID 20145152].
BAX has its state changed by MUC1 [PMID 17308071, 30041514]; NOS2 [PMID 21147091]; OGA; PDGFA [PMID 19201774]; PLD1 [PMID 17640750]; PLD2 [PMID 17640750]; PNP [PMID 12928150, 19248796, 32406909]; PPARG [PMID 16242776]; PRKCZ [PMID 15642728, 16679323, 17525161, 17911107, 34587475, 35250564 and 1 more]; PTGDS [PMID 16242776, 16386710]; PTGES [PMID 17369862, 19428335, 20042640]; PTGES2; PTGS1 [PMID 10231640, 10718109, 14508638, 16242776, 16386710, 16894348 and 2 more]; PTGS2 [PMID 7575673, 8621535, 8662662, 9266823, 9705326, 10231640 and 53 more]; RASSF1 [PMID 21880625]; RDH10 [PMID 16242776, 16982809]; SDR16C5 [PMID 16242776, 27793605]; SIRT1 [PMID 20844277, 23257246]; SLC22A1 [PMID 18455702, 21165570, 24947867]; SLC22A4 [PMID 15131059, 37453608]; SLC22A5 [PMID 15131059, 37453608]; SLC29A4 [PMID 15131059, 37453608]; SLC2A1 [PMID 15131059, 15735709, 16020671, 17064664, 17374990, 18412143]; SLC31A1 [PMID 15131059, 15634647, 16847145, 19509135, 20145152, 25594011 and 1 more]; SLC9A1 [PMID 15131059].
BAX has its state changed by SLCO1A2 [PMID 18455702, 21165570, 24947867]; SLCO1B1 [PMID 16479312, 18455702, 21165570, 24947867, 32406909]; SLCO1B3 [PMID 18455702, 21165570, 24947867]; SLCO2A1 [PMID 18455702, 21165570, 24947867]; SLCO2B1 [PMID 18455702, 21165570, 24947867]; SLCO5A1 [PMID 18455702, 21165570, 24947867]; SOD2 [PMID 14514642]; TF [PMID 1375080, 31953414]; TGFB1 [PMID 16242776]; TNF [PMID 1515551, 1993070, 9576062, 12743569, 15489888, 16492401 and 8 more]; TNFSF10 [PMID 11750847, 17909059, 19097688]; VCAM1 [PMID 10620629]; VEGFA [PMID 21681689].
BAX is affected by (+)-(S)-ar-turmerone [PMID 19250610]; (+)-Tetrandrine [PMID 26822499, 31255635]; (+)-catechin [PMID 21882252, 23706674]; (+)-trans-(S)-allethrin [PMID 35511042]; (-)-epigallocatechin 3-gallate [PMID 12672908, 15657356, 15705601, 15764647, 15975156, 16115949 and 4 more]; (-)-gambogic acid [PMID 15968715, 33533530]; (-)-matairesinol [PMID 25922263]; (-)-noscapine [PMID 20674069]; (20S)-ginsenoside Rg3 [PMID 26427350]; (20S)-ginsenoside Rh2 [PMID 26482938, 32762018]; (E,E)-germacrone [PMID 29655913]; (R,R,R)-alpha-tocopherol [PMID 11805214, 36058301]; (R,S)-Scoulerine [PMID 32590070]; (S)-amphetamine [PMID 23820845]; (S)-colchicine [PMID 22342440, 33617922, 33684465]; (S)-naringenin [PMID 30153467, 31254498, 36235125]; (S)-ropivacaine [PMID 34091999, 36193553]; (Z)-3-butylidenephthalide [PMID 16987298]; (Z)-ligustilide [PMID 31765699]; 1,1,1-Trichloro-2-(o-chlorophenyl)-2-(p-chlorophenyl)ethane [PMID 35122929]; 1,2,5,6,9,10-hexabromocyclododecane [PMID 19356805, 26804032, 31200309, 35950316]; 1,2-dichloroethane [PMID 28973639, 34560092]; 1,3-thiazolidine-2,4-dione [PMID 15916743]; 1,4-benzoquinone [PMID 20499891]; 1,4-naphthoquinone [PMID 30871965].
BAX is affected by 1-hydroxy-1-norresistomycin [PMID 29596799]; 1-nitropyrene [PMID 10837373]; 17beta-estradiol [PMID 11896290, 15870704, 15964511, 18174961, 20106945, 20876846 and 7 more]; 17beta-hydroxy-5alpha-androstan-3-one [PMID 26804032, 27132804]; 18alpha-glycyrrhetinic acid [PMID 31325423]; 2''-galloylhyperin [PMID 28213291]; 2,2',4,4',5,5'-hexachlorobiphenyl [PMID 20638727, 21291966]; 2,2',4,4'-Tetrabromodiphenyl ether [PMID 22543052, 25462306, 32621570]; 2,3,7,8-tetrachlorodibenzodioxine [PMID 15965093, 16039398, 17586704, 22889882, 32109520]; 2,5-hexanedione [PMID 17492505, 21901545, 22337490]; 2-(2-amino-3-methoxyphenyl)chromen-4-one [PMID 14506750, 15880691, 15970427, 27474067, 35142421]; 2-acetamidophenol [PMID 31207345]; 2-deoxy-D-glucose [PMID 23041229, 26079942]; 2-tert-butylhydroquinone [PMID 26878773]; 20-hydroxyecdysone [PMID 33878320]; 3',4',7-trihydroxyisoflavone [PMID 22914566]; 3,3',4,4',5-pentachlorobiphenyl [PMID 21703328]; 3,3',4,4'-tetrachlorobiphenyl [PMID 20638727]; 3,3',5,5'-tetrabromobisphenol A [PMID 22677475, 24596333, 30951941, 35665993]; 3,3',5-triiodo-L-thyronine [PMID 16021636]; 3,3'-Dichlorobenzidine [PMID 24604609]; 3,3'-diindolylmethane [PMID 22290291]; 3,4,8-Trimethyl-1H,2H,3H-imidazo[4,5-F]quinoxalin-2-imine [PMID 23810796]; 3,4-methylenedioxymethamphetamine [PMID 23820845]; 3-chloropropane-1,2-diol [PMID 27732882, 28070108, 30107153, 33651226, 34915118].
BAX is affected by 3-isobutyl-1-methyl-7H-xanthine [PMID 28628672]; 3-methyladenine [PMID 32043704, 33010382]; 3-phenoxybenzoic acid [PMID 29945211]; 4'-epidoxorubicin [PMID 22914566, 23867903, 26335193]; 4,4'-sulfonyldiphenol [PMID 28628672, 33749030, 34186270]; 4,5,6,7-TETRABROMOBENZOTRIAZOLE [PMID 16489027]; 4-(N-nitrosomethylamino)-1-(3-pyridyl)butan-1-one [PMID 21882252, 30259641]; 4-Nerolidylcatechol [PMID 22372875]; 4-amino-1,8-naphthalimide [PMID 15456408]; 4-hydroperoxycyclophosphamide [PMID 18034189]; 4-hydroxynon-2-enal [PMID 12419474, 15607904, 21187080, 24825450]; 4-hydroxyphenyl retinamide [PMID 16675469, 17159502]; 4-nonylphenol [PMID 15461258, 26804032]; 4-phenylbutyric acid [PMID 27816613, 29306025, 31364909, 37148176]; 5-aminolevulinic acid [PMID 20676910]; 5-aza-2'-deoxycytidine [PMID 18250043, 18608210, 18636160, 19372550, 21771726]; 5-fluorouracil [PMID 9388485, 9792140, 11062132, 11750847, 12442003, 15641988 and 23 more]; 5-methoxypsoralen [PMID 30576070]; 7,12-dimethyltetraphene [PMID 20562217, 24269759]; 7,8-dihydroxycoumarin [PMID 30738023, 37209277]; 8'-apo-beta,psi-caroten-8'-al [PMID 17034753]; 8-Br-cAMP [PMID 11802967, 16709600]; 9,10-anthraquinone [PMID 26915975]; 9,10-phenanthroquinone [PMID 29108775]; 9-Methoxycamptothecin [PMID 23369935].
BAX is affected by 9-cis-retinoic acid [PMID 12189556, 16109544, 16340750, 16909596]; ABT-737 [PMID 17097560, 21880625, 28843007]; AH23848 [PMID 19407222]; Adenosine, cyclic 3',5'-[hydrogen [p(s)]-phosphorothioate] [PMID 16822680]; Aloe emodin [PMID 19928967]; Aluminum [PMID 31945389]; Amidines analog [PMID 32294457]; Ammothamnine [PMID 34459104]; Angiotensin II [PMID 38230784]; Antrocin [PMID 21158420, 36565974]; Arsenic [PMID 29864498, 30081983, 32802178, 33736254]; Arsenic Trioxide [PMID 10712780, 11135700, 11775218, 11940349, 12429934, 12609071 and 101 more]; Aspidin [PMID 23628508]; Atranorin [PMID 22285236]; Auriculasin [PMID 30817944]; BKM120 [PMID 30316766, 31539632]; Berberrubine [PMID 37142148]; Beta-Solamarine [PMID 17619073, 20647040]; Bisphenol A diglycidyl ether [PMID 12788809, 21769449]; Bisphenol B [PMID 34186270]; Brusatol [PMID 33465425]; CARBENOXOLONE [PMID 32971237]; CEDRELONE [PMID 31857088]; CH-223191 [PMID 35123993]; CHIR 99021 [PMID 34687144].
BAX is affected by Calcimycin [PMID 26419736]; Calpeptin [PMID 15131059]; Cinobufagin [PMID 23164673]; Cinobufotalin [PMID 22898211]; Cirsimarin [PMID 35710092]; Copper [PMID 15880691, 16962711, 23033007, 29115570, 30556269, 30911355 and 2 more]; D-Fructose 1,6-bisphosphate [PMID 33078453]; D-mannitol [PMID 29803612]; DDE [PMID 19545618, 21281706, 21384494, 25410718, 28651089]; Dasatinib [PMID 20664932]; Delta(9)-tetrahydrocannabinol [PMID 16039398]; Dendrobine [PMID 36058301]; Destruxin B [PMID 22465936, 23751424]; Di-n-hexyl phthalate [PMID 33043605]; Diallyl sulfide [PMID 17647244, 18512326, 34724321]; Dictamnine [PMID 34861243]; Didymin [PMID 27899290]; Docetaxel [PMID 14506750, 15641988, 15688368, 17308071, 17317842, 27334972 and 1 more]; EC 3.4.21.4 (trypsin) inhibitor [PMID 19481592]; EUK-134 [PMID 25005833]; Echinocystic acid [PMID 15863893]; FREE Fe [PMID 30626086, 33285147, 33393188]; Flavonoids analog [PMID 23063593, 23994555, 28811126]; GW 9662 [PMID 17461445, 31163220]; Galactose [PMID 23036742, 25892055, 34673010].
BAX is affected by Galbanic acid [PMID 31576639]; Genipin [PMID 22245672]; Geniposide [PMID 22245672]; Glucose [PMID 23192364, 24218232, 26054749, 27234048, 28106847, 28713934 and 11 more]; Glyphosate [PMID 24073338, 29908847, 30785197, 30907447, 31295307, 31352102 and 5 more]; Gold [PMID 22178767, 25846798, 27470402, 28433809]; Grifolin [PMID 15949805]; Gyrophoric acid [PMID 22285236]; Honokiol [PMID 15802533]; ICI 118551 [PMID 21570961]; Inositol [PMID 37863467]; Iron [PMID 30626086, 33285147, 33393188]; JBIR-99 [PMID 31433962]; Kukoamine B [PMID 26065936, 26164594]; L-BMAA [PMID 27748814, 29098664]; L-ascorbic acid [PMID 17166419, 22245848, 24126434, 29992683]; L-cystathionine [PMID 31885769]; L-glutamic acid [PMID 33617922]; L-serine [PMID 29098664]; LY 364947 [PMID 35142421]; LY294002 [PMID 15665116, 15942663, 18449500, 20097879, 20386985, 20856197 and 8 more]; Lactic Acid [PMID 30851411]; Licochalcone A [PMID 30055311]; Licochalcone B [PMID 24384411]; Lithium [PMID 17849503, 19949822, 26074776].
BAX is affected by Longikaurin A [PMID 28801140]; Lupiwighteone [PMID 31604113]; M2 [PMID 31152826]; ML-7 [PMID 26446980]; Manganese [PMID 29115570]; MeIQx [PMID 23810796]; Mercury [PMID 29115570]; Mitotane [PMID 9815696]; Monobutylphthalate [PMID 35861251]; Muconic dialdehyde [PMID 34624356]; N,N,N',N'-tetrakis(2-pyridylmethyl)ethylenediamine [PMID 19887557]; N,N-dimethylformamide [PMID 29984871]; N-(1,3-benzodioxol-5-ylmethyl)-2,6-dichlorobenzamide [PMID 25263579]; N-acetyl-L-cysteine [PMID 11166918, 11341981, 15496615, 15735709, 16169029, 17237268 and 34 more]; N-acetylsphingosine [PMID 24420784, 33959992]; N-benzyloxycarbonyl-L-leucyl-L-leucyl-L-leucinal [PMID 15782132, 19540902]; N-formyl-L-methionyl-L-leucyl-L-phenylalanine [PMID 20130848]; N-methyl-4-phenylpyridinium [PMID 12880480, 17266988, 18266926, 18602972, 19135049, 19466539 and 30 more]; N-methyl-D-aspartic acid [PMID 26065936]; N-methylnicotinate [PMID 33148531]; N-phosphocreatine [PMID 37648050]; NAD [PMID 12390773]; NORCANTHARIDIN [PMID 21266192]; NS-398 [PMID 19056168]; Nicotine [PMID 17135361, 17525161, 18676776, 20061081, 20106947, 29972271 and 4 more].
BAX is affected by Niflumic acid [PMID 21067863]; Nitidine [PMID 36175965]; Nutlin-3 [PMID 16014563, 16439685, 16949053, 20422343, 20850924, 21109480 and 1 more]; O-methyleugenol [PMID 32234424]; Obacunone [PMID 21333732, 25592883]; Octicizer [PMID 30981936]; Omeprazole [PMID 30452898]; Ophiopogonin D [PMID 35905946]; PP2 [PMID 17186241]; Panduratin A [PMID 16497706]; Parthenin [PMID 25196075]; Pendulone [PMID 35288263]; PhIP [PMID 16120219, 18174961]; Piplartine [PMID 30611789, 35085581]; Platinum [PMID 25846798]; Polygodial [PMID 30935903]; Polystyrenes [PMID 37084995]; Pramanicin [PMID 23441183]; Protolichesterinic acid [PMID 22063921]; Punicalagin [PMID 33720461]; Pyridostigmine bromide [PMID 31175926]; Ranitidine [PMID 19723537]; Rebamipide [PMID 29054700]; Resveratrol [PMID 12632486, 12902349, 14749477, 15633232, 15637762, 15827328 and 52 more]; Rhein [PMID 31436023].
BAX is affected by Rosiglitazone [PMID 17266988, 17461445, 17639046, 19056168, 19482836, 20210794 and 1 more]; Ru360 [PMID 34717963]; S-(1,2-dichlorovinyl)-L-cysteine [PMID 15967204]; S-butyl-DL-homocysteine (S,R)-sulfoximine [PMID 11341981]; SB 203580 [PMID 17136320, 17237268, 18449500, 21420390, 22644961, 23994742 and 7 more]; SB-202190 [PMID 19540902, 28867437, 34697729]; Salinomycin [PMID 34806536]; Sanggenon C [PMID 36256535]; Schiff base [PMID 34157415]; Schizandrin A [PMID 32057180]; Selenium [PMID 16307838, 27920530]; Silver [PMID 21611810, 24849675, 27021274]; Spiroquinazoline [PMID 25743751]; Sulfur [PMID 35564597]; T-2 toxin [PMID 16307838, 19524637, 19541794, 21296132, 26138683, 26314264 and 4 more]; Tanshinone I [PMID 21699893]; Terfenadine [PMID 12244568, 19289568]; Thiocarbamates [PMID 20209498, 29984871]; Thioctic Acid [PMID 15735709, 27544635]; Thiotepa [PMID 10822281, 22164206]; Thymol [PMID 21640085]; Tiron [PMID 22915474]; Tomentosin [PMID 30917517, 32227673, 35988885]; Trolox [PMID 37497868]; Tubeimoside I [PMID 21687949].
BAX is affected by Tungsten carbide [PMID 18078969]; U0126 [PMID 16972261, 17317842, 27032576, 30653946, 31044527]; Verapamil [PMID 30003979]; Vernodalin [PMID 32726518]; Vicanicin [PMID 22063921]; Vincristine [PMID 9815696, 15131059, 16001973]; Vitamin D metabolite [PMID 36442531]; Vitamin E [PMID 11166918, 15566391, 16054126, 30935902, 35511042]; Xanthorrhizol [PMID 34664399]; Zinc deficiency [PMID 11781163, 12107073, 15880691, 19887557, 29115570]; [6]-Shogaol [PMID 18384088, 25619640]; acetaldehyde [PMID 16814256, 35158046]; acetochlor [PMID 25291404]; acetylsalicylic acid [PMID 11228543, 11532860, 15976387, 15986848, 16880202, 18636671 and 3 more]; acrolein [PMID 19596284, 24376112, 29414845, 32699268, 33421550, 34958888 and 1 more]; acrylamide [PMID 27920337, 28067054, 28959563, 32763439]; acrylonitrile [PMID 16173056, 20981856, 33132245, 35429547]; actinomycin D [PMID 10760829, 12927789, 21527772]; adefovir pivoxil [PMID 25596134]; adenosine [PMID 11570579]; aflatoxin B1 [PMID 14600272, 15890375, 20106945, 22484513, 22743290, 23052194 and 11 more]; aflatoxin M1 [PMID 34126166]; alantolactone [PMID 22721982, 24252419]; alborixin [PMID 27378626]; albuterol [PMID 11802967].
BAX is affected by all-trans-acitretin [PMID 16109552, 16196285]; all-trans-retinoic acid [PMID 9342185, 9649124, 10965999, 14592536, 14646600, 15254726 and 11 more]; allicin [PMID 27561292]; alpha-Zearalanol [PMID 16757814]; alpha-mangostin [PMID 24480042, 26357513]; alpha-naphthoflavone [PMID 20562217]; alpha-pinene [PMID 32699268]; alpinumisoflavone [PMID 23850732]; alvocidib [PMID 12517783, 12589031, 15634644, 15770523, 16951203]; amidotrizoic acid [PMID 17173243]; amifostine [PMID 15985719]; aminoguanidine [PMID 19266598]; amiodarone [PMID 12084619, 34434487]; amlodipine [PMID 21376258, 36207783]; amodiaquine [PMID 31629065]; amosite asbestos [PMID 16357363]; andrographolide [PMID 19097688, 23845849, 24563380, 35917943]; anthra[1,9-cd]pyrazol-6(2H)-one [PMID 15034932, 16046226, 16972261, 17317842, 19428505, 19540902 and 9 more]; anthracene [PMID 28803881]; anthraquinone [PMID 19686834]; antimycin A [PMID 33512557, 35430258]; apigenin [PMID 24070738]; aprepitant [PMID 30145367]; arachidonic acid [PMID 19540902, 19720122, 30626086]; aristolochic acid A [PMID 26656393, 31048001, 35850572, 36037877, 37084829].
BAX is affected by arotinoid acid [PMID 16109544, 16909596]; arsenite(3-) [PMID 17553788, 20083129, 26677073, 29324385, 32302855, 32406909 and 2 more]; artesunate [PMID 24704559, 33002460]; asarone [PMID 29174417]; asbestos [PMID 22398240]; asiatic acid [PMID 30802477]; astaxanthin [PMID 33212048]; astilbin [PMID 29471006]; astragaloside IV [PMID 22278385, 33285147, 36322813]; atorvastatin [PMID 19935899]; atrazine [PMID 21333729, 22515965]; aurantio-obtusin [PMID 35995123]; azadirachtin A [PMID 20429769]; azide [PMID 21160028]; azilsartan [PMID 29408668]; azoxystrobin [PMID 33512557]; bafilomycin A1 [PMID 12813466]; baicalein [PMID 21457722]; baicalin [PMID 21457722, 36446982]; beauvericin [PMID 29203277, 32956828]; benomyl [PMID 16903866]; benzene [PMID 18724895]; benzo[a]pyrene [PMID 10837373, 11782367, 15735009, 16041517, 16120219, 17690111 and 25 more]; benzo[a]pyrene diol epoxide I [PMID 17944540, 26238291, 27694624, 28593498]; benzothiazoles [PMID 23339777].
BAX is affected by berberine [PMID 16505103, 20656010, 26712469, 36070022]; beta-Elemonic acid [PMID 33878321]; beta-carotene [PMID 15949688, 17034753, 26733226]; beta-ionone [PMID 31506784]; betulin [PMID 33181113]; betulinic acid [PMID 23000516]; bexarotene [PMID 19067706]; bicalutamide [PMID 11845989, 27132804, 28500234]; bis(2-ethylhexyl) phthalate [PMID 22155658, 24458533, 25701202, 26678702, 31163220, 32050098 and 4 more]; bisphenol A [PMID 11906184, 15461258, 21277958, 22269103, 23146694, 23222814 and 52 more]; bisphenol F [PMID 28628672]; boric acid [PMID 34175401]; bortezomib [PMID 12902978, 15131062, 18718063, 19894220, 20383943, 20850924]; brassinin [PMID 24747292]; brazilin [PMID 28063998]; brucine [PMID 16443926, 21684292]; bucladesine [PMID 16822680]; buprofezin [PMID 36287832]; buserelin [PMID 15965100]; butane [PMID 33064461]; butyric acid [PMID 11964082, 37414240]; cadmium atom [PMID 15016657, 23577223, 25388156, 25808797, 26187450, 27687512 and 11 more]; cadmium dichloride [PMID 11341981, 12160620, 21262342, 21337715, 22961094, 23376140 and 17 more]; cadmium sulfide [PMID 27866839]; caffeine [PMID 12811820, 12907610].